Regulator: MAP3K13
Type: protein
Organism: Homo sapiens
Identifier: O43283
Protein name: Mitogen-activated protein kinase kinase kinase 13

Targets:
- MAP3K13 up-regulates MAP2K7 by phosphorylation. PMID 11726277
- MAP3K13 stabilizes TRIM25 by phosphorylation at Ser12. PMID 31186535